Bacillus subtilis 168: enzymatic reactions outside pathways, EC 1.4

Source: BsubCyc

Reactions:
- an aliphatic amine + H2O + oxygen => an aldehyde + ammonium + hydrogen peroxide (EC 1.4.3.21; AMINEOXID-RXN)
   enzyme: putative amine oxidase, encoded by yobN (BSU19020)
